Category: Ras/Raf/MEK/ERK signaling pathway
Organism: Homo sapiens
Source: CPAD, pathway

Members (2):
- EGFR, PTPN11